Signaling Pathway Inhibitors, miRNA, and Nanocarrier-Based Pharmacotherapeutics for the Treatment of Lung Cancer: A Review
Signaling Pathway Inhibitors, miRNA, and Nanocarrier-Based Pharmacotherapeutics for the Treatment of Lung Cancer: A Review. Shadab Md, et al. Pharmaceutics. 2021 Dec;13(12):2120. PMC8708027, F5

Showing the biosynthesis and the role of miRNA in lung cancer.
